# PNUTS-PPP1CA complex

Organism: Homo sapiens
Source: CORUM
Cell line: HEK293T cells
Purification: anti tag coimmunoprecipitation
Reference: PMID 12574161

PNUTS exhibits a discrete nuclear compartmentalization and is found in a stable complex with PP1 in mammalian cell lysates. A 50-amino acid domain in the center of PNUTS mediated both high affinity PP1 binding and inhibition of PP1 activity.

Subunits (2):
- PPP1CA (protein phosphatase 1 catalytic subunit alpha): Serine/threonine-protein phosphatase PP1-alpha catalytic subunit
- PPP1R10 (protein phosphatase 1 regulatory subunit 10): Serine/threonine-protein phosphatase 1 regulatory subunit 10

Synonyms: PNUTS-PP1 complex
Functions: enzyme inhibitor activity
